# AXIN1-APC-CTNNB1-GSK3B complex

Organism: Homo sapiens
Source: CORUM
Cell line: SW480 cells
Purification: coimmunoprecipitation
Reference: PMID 10906131

The RGS domains of Axin and conductin interact directly with the region containing the third to seventh 20-aa repeats of APC. The interaction of APC with Axin is important for regulating the stability of beta-catenin. APC promotes a GSK-3b-dependent phosphorylation of beta-catenin by interacting with Axin, thereby down-regulating beta-catenin. APC binds not to GSK-3b but forms a complex with GSK-3b when Axin is present. Since the authors did not specify Axin, we used isoform Axin1.

Subunits (4):
- APC (APC regulator of Wnt signaling pathway): Adenomatous polyposis coli protein
- AXIN1 (axin 1): Axin-1
- CTNNB1 (catenin beta 1): Catenin beta-1
- GSK3B (glycogen synthase kinase 3 beta): Glycogen synthase kinase-3 beta

Synonyms: AXIN-APC-betaCatenin-GSK3B complex; beta-Catenin destruction complex
Functions: protein phosphorylation; Wnt signaling pathway; beta-catenin destruction complex
Disease: Adenomatous polyposis coli gene product (APC) functions as a tumor suppressor and its mutations in familial adenomatous polyposis and colorectal cancers lead to the accumulation of cytoplasmic beta-catenin.
